Kinase or kinase group: MAP3K7 (mitogen-activated protein kinase kinase kinase 7)
Species: Homo sapiens
Database: Phospho.ELM

Substrates and sites (1):
- MAP3K7 (mitogen-activated protein kinase kinase kinase 7): T184 CDFGTACDIQTHMTNNKGSAA; T187 GTACDIQTHMTNNKGSAAWMA; S192 IQTHMTNNKGSAAWMAPEVFE; PMID 10838074
